A glycan

Properties:
- Mass: 1583.5
- Composition: (Gal)2 (GalNAc)1 (GlcNAc)1 (Kdn)1 (LFuc)4

The glycan described above: (Gal)2 (GalNAc)1 (GlcNAc)1 (Kdn)1 (LFuc)4
KEGG glycan G10451

Cross-references:
- CCSD
- GlyTouCan: G02975YH
- JCGGDB: JCGG-STR015354

References:
- Maes E et al. Primary structure of acidic oligosaccharide-alditols derived from the jelly coat of Ambystoma tigrinum. Occurrence of oligosaccharides with fucosyl(alpha 1-5)[fucosyl(alpha 1-4)]-3-deoxy-D-glycero-D-galacto- nonulosonic acid and fucosyl (alpha 1-2) galactosyl (alpha 1-3)-N- acetylgalactosamine sequences. Eur J Biochem 230:146-56 (1995) PMID:7601094
